MNXR147476: UDP-alpha-D-galactose:lipopolysaccharide 3-alpha-D-galactosyltransferase

Reaction: UDP + 3-alpha-D-Galactosyl-[lipopolysaccharide glucose] = UDP-alpha-D-galactose + Lipopolysaccharide
Not balanced or not checked.
Compounds:
- UDP (MNXM1102128; chebi:58223), C9H11N2O12P2, charge -3, SMILES O=C1C=CN([C@@H]2O[C@H](COP(=O)([O-])OP(=O)([O-])[O-])[C@@H](O)[C@H]2O)C(=O)N1
- 3-alpha-D-Galactosyl-[lipopolysaccharide glucose] (MNXM7004; keggC:C04473)
- UDP-alpha-D-galactose (MNXM1104754; chebi:66914), C15H22N2O17P2, charge -2, SMILES O=C1C=CN([C@@H]2O[C@H](COP(=O)([O-])OP(=O)([O-])O[C@H]3O[C@H](CO)[C@H](O)[C@H](O)[C@H]3O)[C@@H](O)[C@H]2O)C(=O)N1
- Lipopolysaccharide (MNXM738757; keggC:C00338)
EC numbers: 2.4.1.44 (lipopolysaccharide 3-alpha-galactosyltransferase)

The same reaction in each source database:
- KEGG R01997 (UDP-alpha-D-galactose:lipopolysaccharide 3-alpha-D-galactosyltransferase): UDP-alpha-D-galactose + Lipopolysaccharide <=> UDP + 3-alpha-D-Galactosyl-[lipopolysaccharide glucose]
